Pathway figure: Geniposide Attenuates Hyperglycemia-Induced Oxidative Stress and Inflammation by Activating the Nrf2 Signaling Pathway in Experimental Diabetic Retinopathy
Paper: Geniposide Attenuates Hyperglycemia-Induced Oxidative Stress and Inflammation by Activating the Nrf2 Signaling Pathway in Experimental Diabetic Retinopathy. Yuanyuan Tu, et al. Oxid Med Cell Longev. 2021;2021:9247947. PMC8687848, F8
Possible Homo sapiens genes, matched automatically to the figure's text: GLP1R, GFAP, TNF

Caption: Summary of the protective effects and mechanisms of GEN in DR progression. GEN decreases HG-induced oxidative stress and inflammation, and this effect is mostly dependent on upregulating the Nrf2 antioxidant signaling pathway through GLP-1R. Nrf2 activation inhibits ROS accumulation and decreases NF-κB activation and the subsequent inflammatory response.
